Caption: In vivo labelling to study the biosynthesis of O. pumila apical cuttings by feeding with deuterated metabolites. a, b Selected deuterium intermediates in the CPT biosynthesis pathway and their chemoenzymatic synthesis. c O. pumila apical cuttings were given the deuterated metabolites d4-strictosidine and d4-strictosidinic acid as feeding precursors. d Labelled poststrictosidine metabolite products with pentacyclic pyrroloquinoline scaffolds detected by in vivo feeding experiments
Paper: Divergent camptothecin biosynthetic pathway in Ophiorrhiza pumila. Mengquan Yang, et al. BMC Biol. 2021;19:122. PMC8207662, F5
Pathway figure: Divergent camptothecin biosynthetic pathway in Ophiorrhiza pumila
